A KEGG module

## Reaction steps
Step 1: Lactosylceramide => Lc3Cer. UDP-N-acetyl-D-glucosamine + Lactosylceramide <=> UDP + Lc3Cer (R05971, EC 2.4.1.206); catalysed by beta-1,3-N-acetylglucosaminyltransferase 5 (B3GNT5, K03766). Genes: human B3GNT5.
Step 2: Lc3Cer => Lc4Cer. UDP-D-galactose + Lc3Cer <=> UDP + Lc4Cer (R06006, EC 2.4.1.86); catalysed by beta-1,3-galactosyltransferase 5 (B3GALT5, K03877), beta-1,3-galactosyltransferase 1 (B3GALT1, K07819), beta-1,3-galactosyltransferase 2 (B3GALT2, K07820). Genes: human B3GALT5, B3GALT1, B3GALT2.

## Required orthologs, block by block
Step 1: beta-1,3-N-acetylglucosaminyltransferase 5 (B3GNT5, K03766)
Step 2: beta-1,3-galactosyltransferase 1 (B3GALT1, K07819) or beta-1,3-galactosyltransferase 2 (B3GALT2, K07820) or beta-1,3-galactosyltransferase 5 (B3GALT5, K03877)

## Logical definition
K03766 (K07819,K07820,K03877)

Name of this module: Glycosphingolipid biosynthesis, lacto-series, LacCer => Lc4Cer
KEGG module M00070
Type: Pathway module

## Pathways
* Glycosphingolipid biosynthesis - lacto and neolacto series (map00601)
* Metabolic pathways (map01100)
